Organism: Homo sapiens
Assembly: Heterodimer

Components:
1. BMAL1 (Basic helix-loop-helix ARNT-like protein 1, UniProt O00327), 1 copy
2. CLOCK (Circadian locomoter output cycles protein kaput, UniProt O15516), 1 copy

Evidence: physical interaction evidence used in manual assertion (ECO:0000353); wwpdb:4h10
References: PMID 23887727

Complex: CLOCK-BMAL1 transcription complex
Complex Portal accession: CPX-3229
Also called: BMAL1/CLOCK complex

Transcription factor complex which interacts with E-box regulatory elements in target genes, including Period (Per1, Per2, Per3) and Cryptochrome (Cry1, Cry2), to activate their transcription during the daytime. The CRY-PER complexes (CPX-3219, CPX-3220, CPX-3221, CPX-3222, CPX-3223, CPX-3224) then inhibit CLOCK-BMAL1-driven transcription in a negative feedback loop to generate circadian rhythms.

Gene Ontology: DNA-binding transcription factor activity, RNA polymerase II-specific (GO:0000981); CLOCK-BMAL transcription complex (GO:1990513); E-box binding (GO:0070888); positive regulation of transcription, DNA-templated (GO:0045893); nucleus (GO:0005634); circadian regulation of gene expression (GO:0032922); positive regulation of circadian rhythm (GO:0042753)